Organism: Homo sapiens
Source: CollecTRI
Content: signed transcription factor to target gene interactions collected from curated and text-mined resources

Targets with no sign in the literature, counted as activated by default (1):
- TBP (TATA-box binding protein): TRRUST; PMID 12818428

Transcription factor: GTF2A1 (general transcription factor IIA subunit 1)
